PR:Q5RJI5
Mus musculus, iPTMnet

Note: the organism is that of the substrates

Substrates (phosphorylation sites) (1):
- Erc2 (ELKS/RAB6-interacting/CAST family member 2): S45 (PRO); PMID 27626661
